E3 ubiquitin ligase: Socs3 (suppressor of cytokine signaling 3)
Species: Mus musculus
Database: UbiBrowser, known E3 ligase substrates
Description: E3 family: SOCS_VHL_BC-box

Substrates (2):
- Irs1 (insulin receptor substrate 1): PMID 22199232
- Irs2 (insulin receptor substrate 2): PMID 22199232
